Enzymes (part 8 of 31)
KEGG BRITE hierarchy ko01000

[1. Oxidoreductases]
    1.14.19.28 sn-1 stearoyl-lipid 9-desaturase
      K23054 desC; sn-1 stearoyl-lipid 9-desaturase [EC:1.14.19.28]
    1.14.19.29 sphingolipid 8-(E/Z)-desaturase
      K21734 SLD; sphingolipid 8-(E/Z)-desaturase [EC:1.14.19.29]
    1.14.19.30 acyl-lipid (8-3)-desaturase
      K21735 DES5; acyl-lipid (8-3)-desaturase [EC:1.14.19.30]
    1.14.19.31 acyl-lipid (7-3)-desaturase
      K12418 DES4, des1; acyl-lipid (7-3)-desaturase (Delta-4 desaturase) [EC:1.14.19.31]
    1.14.19.32 palmitoyl-CoA 14-(E/Z)-desaturase
    1.14.19.33 Delta12 acyl-lipid conjugase (11E,13E-forming)
      K21736 FADX; Delta12 acyl-lipid conjugase (11E,13E-forming) / acyl-lipid (9+3)-(E)-desaturase [EC:1.14.19.33 1.14.19.34]
    1.14.19.34 acyl-lipid (9+3)-(E)-desaturase
      K21736 FADX; Delta12 acyl-lipid conjugase (11E,13E-forming) / acyl-lipid (9+3)-(E)-desaturase [EC:1.14.19.33 1.14.19.34]
    1.14.19.35 sn-2 acyl-lipid omega-3 desaturase (ferredoxin)
      K10257 FAD3, FAD7, FAD8, desB; acyl-lipid omega-3 desaturase [EC:1.14.19.25 1.14.19.35 1.14.19.36]
    1.14.19.36 sn-1 acyl-lipid omega-3 desaturase (ferredoxin)
      K10257 FAD3, FAD7, FAD8, desB; acyl-lipid omega-3 desaturase [EC:1.14.19.25 1.14.19.35 1.14.19.36]
    1.14.19.37 acyl-CoA 5-desaturase
    1.14.19.38 acyl-lipid Delta6-acetylenase
      K21737 ACET6, DES6; acyl-lipid Delta6-acetylenase / acyl-lipid (9-3)-desaturase [EC:1.14.19.38 1.14.19.47]
    1.14.19.39 acyl-lipid Delta12-acetylenase
      K08262 E1.14.19.39; acyl-lipid delta12-acetylenase [EC:1.14.19.39]
    1.14.19.40 hex-5-enoyl-[acyl-carrier protein] acetylenase
    1.14.19.41 sterol 22-desaturase
      K09831 ERG5, CYP61A; sterol 22-desaturase [EC:1.14.19.41]
      K09832 CYP710A; sterol 22-desaturase [EC:1.14.19.41]
    1.14.19.42 palmitoyl-[glycerolipid] 7-desaturase
      K20416 FAD5; palmitoyl-[glycerolipid] 7-desaturase [EC:1.14.19.42]
    1.14.19.43 palmitoyl-[glycerolipid] 3-(E)-desaturase
      K20417 FAD4; palmitoyl-[glycerolipid] 3-(E)-desaturase [EC:1.14.19.43]
    1.14.19.44 acyl-CoA (8-3)-desaturase
      K10224 FADS1; acyl-CoA (8-3)-desaturase (Delta-5 desaturase) [EC:1.14.19.44]
    1.14.19.45 sn-1 oleoyl-lipid 12-desaturase
      K10255 FAD6, desA; acyl-lipid omega-6 desaturase (Delta-12 desaturase) [EC:1.14.19.23 1.14.19.45]
    1.14.19.46 sn-1 linoleoyl-lipid 6-desaturase
      K00508 desD; sn-1 linoleoyl-lipid 6-desaturase [EC:1.14.19.46]
    1.14.19.47 acyl-lipid (9-3)-desaturase
      K21737 ACET6, DES6; acyl-lipid Delta6-acetylenase / acyl-lipid (9-3)-desaturase [EC:1.14.19.38 1.14.19.47]
    1.14.19.48 tert-amyl alcohol desaturase
      K21323 mdpJ; tert-butyl alcohol monooxygenase / tert-amyl alcohol desaturase [EC:1.14.13.229 1.14.19.48]
    1.14.19.49 tetracycline 7-halogenase
      K14257 ctcP, cts4, prnC; tetracycline 7-halogenase / FADH2 O2-dependent halogenase [EC:1.14.19.49 1.14.19.-]
    1.14.19.50 noroxomaritidine synthase
      K21208 CYP96T1; noroxomaritidine synthase [EC:1.14.19.50 1.14.19.-]
    1.14.19.51 (S)-corytuberine synthase
      K13389 CYP80G2; (S)-corytuberine synthase [EC:1.14.19.51]
    1.14.19.52 camalexin synthase
      K20559 CYP71B15; dihydrocamalexate/camalexin synthase [EC:1.14.19.52]
    1.14.19.53 all-trans-retinol 3,4-desaturase
      K17951 CYP27C1; all-trans-retinol 3,4-desaturase [EC:1.14.19.53]
    1.14.19.54 1,2-dehydroreticuline synthase
      K22093 REPI; 1,2-dehydroreticuline synthase/reductase [EC:1.14.19.54 1.5.1.27]
    1.14.19.55 4-hydroxybenzoate brominase (decarboxylating)
      K05918 bmp5; 4-hydroxybenzoate brominase (decarboxylating) [EC:1.14.19.55]
    1.14.19.56 1H-pyrrole-2-carbonyl-[peptidyl-carrier protein] chlorinase
      K22712 pltA; 1H-pyrrole-2-carbonyl-[peptidyl-carrier protein] chlorinase [EC:1.14.19.56]
    1.14.19.57 1H-pyrrole-2-carbonyl-[peptidyl-carrier protein] brominase
      K22692 bmp2; 1H-pyrrole-2-carbonyl-[peptidyl-carrier protein] brominase [EC:1.14.19.57]
    1.14.19.58 tryptophan 5-halogenase
      K22693 pyrH; tryptophan 5-halogenase [EC:1.14.19.58]
    1.14.19.59 tryptophan 6-halogenase
      K22694 sttH; tryptophan 6-halogenase [EC:1.14.19.59]
    1.14.19.60 7-chloro-L-tryptophan 6-halogenase
      K22695 ktzR; 7-chloro-L-tryptophan 6-halogenase [EC:1.14.19.60]
    1.14.19.61 dihydrorhizobitoxine desaturase
      K22875 rtxC; dihydrorhizobitoxine desaturase [EC:1.14.19.61]
    1.14.19.62 secologanin synthase
      K13400 CYP72A1; secologanin synthase [EC:1.14.19.62]
    1.14.19.63 pseudobaptigenin synthase
    1.14.19.64 (S)-stylopine synthase
      K13395 CYP719A1_2_3_13; (S)-stylopine/(S)-canadine/(S)-nandinine synthase [EC:1.14.19.64 1.14.19.68 1.14.19.73]
    1.14.19.65 (S)-cheilanthifoline synthase
      K21070 CYP719A14; (S)-cheilanthifoline synthase [EC:1.14.19.65]
    1.14.19.66 berbamunine synthase
      K13387 CYP80A1; berbamunine synthase [EC:1.14.19.66]
    1.14.19.67 salutaridine synthase
      K13391 CYP719B1; salutaridine synthase [EC:1.14.19.67]
    1.14.19.68 (S)-canadine synthase
      K13395 CYP719A1_2_3_13; (S)-stylopine/(S)-canadine/(S)-nandinine synthase [EC:1.14.19.64 1.14.19.68 1.14.19.73]
    1.14.19.69 biflaviolin synthase
      K13074 CYP158A2; biflaviolin synthase [EC:1.14.19.69]
      K19628 CYP158A1; biflaviolin synthase [EC:1.14.19.69]
    1.14.19.70 mycocyclosin synthase
      K17483 cyp121, CYP121A; mycocyclosin synthase [EC:1.14.19.70]
    1.14.19.71 fumitremorgin C synthase
      K17827 FTME, CYP5066A; fumitremorgin C synthase [EC:1.14.19.71]
    1.14.19.72 (-)-pluviatolide synthase
      K21207 CYP719A23_24; (-)-pluviatolide synthase [EC:1.14.19.72]
    1.14.19.73 (S)-nandinine synthase
      K13395 CYP719A1_2_3_13; (S)-stylopine/(S)-canadine/(S)-nandinine synthase [EC:1.14.19.64 1.14.19.68 1.14.19.73]
    1.14.19.74 (+)-piperitol/(+)-sesamin synthase
      K22995 CYP81Q; (+)-piperitol/(+)-sesamin synthase [EC:1.14.19.74]
    1.14.19.75 very-long-chain acyl-lipid omega-9 desaturase
      K23119 ADS2; very-long-chain acyl-lipid omega-9 desaturase [EC:1.14.19.75]
    1.14.19.76 flavone synthase II
      K23179 CYP93B2_16; flavone synthase II [EC:1.14.19.76]
      K23180 CYP93G1; flavone synthase II [EC:1.14.19.76]
    1.14.19.77 plasmanylethanolamine desaturase
      K20656 TMEM189; plasmanylethanolamine desaturase [EC:1.14.19.77]
    1.14.19.78 decanoyl-[acyl-carrier protein] acetylenase
    1.14.19.79 3beta,22alpha-dihydroxysteroid 3-dehydrogenase
      K09588 CYP90A1, CPD; 3beta,22alpha-dihydroxysteroid 3-dehydrogenase [EC:1.14.19.79]
    1.14.19.80 (19E)-geissoschizine oxidase
      K27780 GO; (19E)-geissoschizine oxidase [EC:1.14.19.80]
    1.14.19.81 polyneuridine aldehyde synthase
      K27776 SBE2; polyneuridine aldehyde synthase [EC:1.14.19.81]
    1.14.19.82 tryptophan 5-brominase (NADPH)
      K28723 aetF; tryptophan 5-brominase (NADPH) [EC:1.14.19.82]
      K28724 sktB; tryptophan 5-brominase (NADPH) [EC:1.14.19.82]
  1.14.20 With 2-oxoglutarate as one donor, and the other dehydrogenated
    1.14.20.1 deacetoxycephalosporin-C synthase
      K12744 cefE; deacetoxycephalosporin-C synthase [EC:1.14.20.1]
    1.14.20.3 (5R)-carbapenem-3-carboxylate synthase
      K18315 cpmC, carC; (5R)-carbapenem-3-carboxylate synthase [EC:1.14.20.3]
    1.14.20.4 anthocyanidin synthase
      K05277 ANS; anthocyanidin synthase [EC:1.14.20.4]
    1.14.20.5 flavone synthase I
      K13077 FNSI; flavone synthase I [EC:1.14.20.5]
    1.14.20.6 flavonol synthase
      K05278 FLS; flavonol synthase [EC:1.14.20.6]
    1.14.20.7 2-oxoglutarate/L-arginine monooxygenase/decarboxylase (succinate-forming)
      K21815 efe; 2-oxoglutarate dioxygenase / 2-oxoglutarate/L-arginine monooxygenase/decarboxylase [EC:1.13.12.19 1.14.20.7]
    1.14.20.8 (-)-deoxypodophyllotoxin synthase
      K21202 2-ODD; (-)-deoxypodophyllotoxin synthase [EC:1.14.20.8]
    1.14.20.9 L-tyrosine isonitrile desaturase
      K22874 pvcB; L-tyrosine isonitrile desaturase/decarboxylase [EC:1.14.20.9 1.14.20.10]
    1.14.20.10 L-tyrosine isonitrile desaturase/decarboxylase
      K22874 pvcB; L-tyrosine isonitrile desaturase/decarboxylase [EC:1.14.20.9 1.14.20.10]
    1.14.20.11 3-[(Z)-2-isocyanoethenyl]-1H-indole synthase
      K22876 ambI3; 3-[(Z)-2-isocyanoethenyl]-1H-indole synthase [EC:1.14.20.11]
    1.14.20.12 3-[(E)-2-isocyanoethenyl]-1H-indole synthase
      K22877 isnB; 3-[(E)-2-isocyanoethenyl]-1H-indole synthase [EC:1.14.20.12]
    1.14.20.13 6beta-hydroxyhyoscyamine epoxidase
      K12692 H6H; hyoscyamine (6S)-dioxygenase / 6beta-hydroxyhyoscyamine epoxidase [EC:1.14.11.11 1.14.20.13]
    1.14.20.14 hapalindole-type alkaloid chlorinase
      K22996 ambO5, welO5; hapalindole-type alkaloid chlorinase [EC:1.14.20.14]
    1.14.20.15 L-threonyl-[L-threonyl-carrier protein] 4-chlorinase
      K28679 syrB2; L-threonyl-[L-threonyl-carrier protein] 4-chlorinase [EC:1.14.20.15]
    1.14.20.16 4alpha,5beta-5,20-epoxytax-11-ene-4,9-diol 9-dehydrogenase
  1.14.99 Miscellaneous
    1.14.99.1 prostaglandin-endoperoxide synthase
      K00509 PTGS1, COX1; prostaglandin-endoperoxide synthase 1 [EC:1.14.99.1]
      K11987 PTGS2, COX2; prostaglandin-endoperoxide synthase 2 [EC:1.14.99.1]
    1.14.99.2 kynurenine 7,8-hydroxylase
    1.14.99.4 progesterone monooxygenase
    1.14.99.11 estradiol 6beta-monooxygenase
    1.14.99.12 androst-4-ene-3,17-dione monooxygenase
    1.14.99.15 4-methoxybenzoate monooxygenase (O-demethylating)
      K22553 CYP199A2; 4-methoxybenzoate monooxygenase (O-demethylating) [EC:1.14.99.15]
    1.14.99.20 phylloquinone monooxygenase (2,3-epoxidizing)
    1.14.99.21 Latia-luciferin monooxygenase (demethylating)
    1.14.99.22 ecdysone 20-monooxygenase
      K10723 SHD, CYP314A1; ecdysone 20-monooxygenase [EC:1.14.99.22]
    1.14.99.23 3-hydroxybenzoate 2-monooxygenase
    1.14.99.24 steroid 9alpha-monooxygenase
    1.14.99.26 2-hydroxypyridine 5-monooxygenase
    1.14.99.29 deoxyhypusine monooxygenase
      K06072 DOHH; deoxyhypusine monooxygenase [EC:1.14.99.29]
    1.14.99.34 monoprenyl isoflavone epoxidase
    1.14.99.35 thiophene-2-carbonyl-CoA monooxygenase
    1.14.99.38 cholesterol 25-monooxygenase
      K10223 CH25H; cholesterol 25-hydroxylase [EC:1.14.99.38]
    1.14.99.39 ammonia monooxygenase
      K28504 amoA; ammonia monooxygenase subunit A [EC:1.14.99.39]
    1.14.99.44 diapolycopene oxygenase
      K10210 crtP; diapolycopene oxygenase [EC:1.14.99.44]
    1.14.99.46 pyrimidine oxygenase
      K09018 rutA; pyrimidine oxygenase [EC:1.14.99.46]
    1.14.99.47 (+)-larreatricin hydroxylase
      K29184 E1.14.99.47; (+)-larreatricin hydroxylase [EC:1.14.99.47]
    1.14.99.48 heme oxygenase (staphylobilin-producing)
      K07145 isdG, isdI; heme oxygenase (staphylobilin-producing) [EC:1.14.99.48]
    1.14.99.50 gamma-glutamyl hercynylcysteine S-oxide synthase
      K18912 egtB; gamma-glutamyl hercynylcysteine S-oxide synthase [EC:1.14.99.50]
    1.14.99.52 L-cysteinyl-L-histidinylsulfoxide synthase
    1.14.99.53 lytic chitin monooxygenase
      K21713 lpmo; lytic chitin monoxygenase [EC:1.14.99.53]
    1.14.99.54 lytic cellulose monooxygenase (C1-hydroxylating)
      K19356 LPMO9; lytic cellulose monooxygenase (C1-hydroxylating) [EC:1.14.99.54]
      K29185 LPMO10; lytic cellulose monooxygenase (C1-hydroxylating) [EC:1.14.99.54]
    1.14.99.55 lytic starch monooxygenase
      K00516 E1.14.99.55; lytic starch monooxygenase [EC:1.14.99.55]
    1.14.99.56 lytic cellulose monooxygenase (C4-dehydrogenating)
      K22032 K22032; lytic cellulose monooxygenase (C4-dehydrogenating) [EC:1.14.99.56]
      K22033 K22033; lytic cellulose monooxygenase (C4-dehydrogenating) [EC:1.14.99.56]
    1.14.99.57 heme oxygenase (mycobilin-producing)
      K21481 mhuD; heme oxygenase (mycobilin-producing) [EC:1.14.99.57]
    1.14.99.58 heme oxygenase (biliverdin-IX-beta and delta-forming)
      K07215 pigA, hemO; heme oxygenase (biliverdin-IX-beta and delta-forming) [EC:1.14.99.58]
      K07226 hutZ, hugZ; heme oxygenase (biliverdin-IX-beta and delta-forming) [EC:1.14.99.58]
    1.14.99.59 tryptamine 4-monooxygenase
      K22434 PSIH; tryptamine 4-monooxygenase [EC:1.14.99.59]
    1.14.99.60 3-demethoxyubiquinol 3-hydroxylase
      K03184 ubiF; 3-demethoxyubiquinol 3-hydroxylase [EC:1.14.99.60]
      K06134 coq7; 3-demethoxyubiquinol 3-hydroxylase [EC:1.14.99.60]
    1.14.99.61 cyclooctat-9-en-7-ol 5-monooxygenase
      K22997 cotB3; cyclooctat-9-en-7-ol 5-monooxygenase [EC:1.14.99.61]
    1.14.99.62 cyclooctatin synthase
      K22998 cotB4; cyclooctatin synthase [EC:1.14.99.62]
    1.14.99.63 beta-carotene 4-ketolase
      K09836 crtW, BKT; beta-carotene/zeaxanthin 4-ketolase [EC:1.14.99.63 1.14.99.64]
      K23037 CRTS, ASY; beta-carotene 4-ketolase/3-hydroxylase [EC:1.14.99.63 1.14.15.24 1.14.99.-]
    1.14.99.64 zeaxanthin 4-ketolase
      K09836 crtW, BKT; beta-carotene/zeaxanthin 4-ketolase [EC:1.14.99.63 1.14.99.64]
    1.14.99.65 4-amino-L-phenylalanyl-[CmlP-peptidyl-carrier-protein] 3-hydroxylase
      K23752 cmlA; 4-amino-L-phenylalanyl-[CmlP-peptidyl-carrier-protein] 3-hydroxylase [EC:1.14.99.65]
    1.14.99.66 [histone H3]-N6,N6-dimethyl-L-lysine4 FAD-dependent demethylase
      K11450 KDM1A, AOF2, LSD1; [histone H3]-N6,N6-dimethyl-L-lysine4 FAD-dependent demethylase [EC:1.14.99.66]
      K19413 KDM1B, AOF1, LSD2; [histone H3]-N6,N6-dimethyl-L-lysine4 FAD-dependent demethylase [EC:1.14.99.66]
    1.14.99.67 alpha-N-dichloroacetyl-p-aminophenylserinol N-oxygenase
      K24704 cmlI; alpha-N-dichloroacetyl-p-aminophenylserinol N-oxygenase [EC:1.14.99.67]
    1.14.99.68 4-aminobenzoate N-oxygenase
      K24705 aurF; 4-aminobenzoate N-oxygenase [EC:1.14.99.68]
    1.14.99.69 tRNA 2-(methylsulfanyl)-N6-isopentenyladenosine37 hydroxylase
      K06169 miaE; tRNA 2-(methylsulfanyl)-N6-isopentenyladenosine37 hydroxylase [EC:1.14.99.69]
1.15 Acting on superoxide as acceptor
  1.15.1 Acting on superoxide as acceptor (only sub-subclass identified to date)
    1.15.1.1 superoxide dismutase
      K00518 sodN; nickel superoxide dismutase [EC:1.15.1.1]
      K04564 SOD2; superoxide dismutase, Fe-Mn family [EC:1.15.1.1]
      K04565 SOD1; superoxide dismutase, Cu-Zn family [EC:1.15.1.1]
      K16627 SOD3; superoxide dismutase, Cu-Zn family [EC:1.15.1.1]
    1.15.1.2 superoxide reductase
      K05919 dfx; superoxide reductase [EC:1.15.1.2]
1.16 Oxidizing metal ions
  1.16.1 With NAD+ or NADP+ as acceptor
    1.16.1.1 mercury(II) reductase
      K00520 merA; mercuric reductase [EC:1.16.1.1]
    1.16.1.2 diferric-transferrin reductase
    1.16.1.6 cyanocobalamin reductase
      K14618 MMACHC; cyanocobalamin reductase (cyanide-eliminating) / alkylcobalamin dealkylase [EC:1.16.1.6 2.5.1.151]
    1.16.1.7 ferric-chelate reductase (NADH)
      K00521 E1.16.1.7; ferric-chelate reductase [EC:1.16.1.7]
    1.16.1.8 [methionine synthase] reductase
      K00597 MTRR; methionine synthase reductase [EC:1.16.1.8]
    1.16.1.9 ferric-chelate reductase (NADPH)
      K07229 yqjH; ferric-chelate reductase (NADPH) [EC:1.16.1.9]
    1.16.1.10 ferric-chelate reductase [NAD(P)H]
      K18915 feR; ferric-chelate reductase [NAD(P)H] [EC:1.16.1.10]
  1.16.2 With a cytochrome as acceptor
    1.16.2.1 iron---cytochrome-c reductase
      K28379 omcA; iron---cytochrome-c reductase [EC:1.16.2.1]
      K28382 mtrC, omcB; iron---cytochrome-c reductase [EC:1.16.2.1]
  1.16.3 With oxygen as acceptor
    1.16.3.1 ferroxidase
      K00522 FTH1; ferritin heavy chain [EC:1.16.3.1]
      K03594 bfr; bacterioferritin [EC:1.16.3.1]
      K13624 CP; ceruloplasmin [EC:1.16.3.1]
      K14735 HEPH; hephaestin [EC:1.16.3.1]
      K18495 FTMT; ferritin, mitochondrial [EC:1.16.3.1]
      K19054 FXN; frataxin [EC:1.16.3.1]
      K22336 bfrB; bacterioferritin B [EC:1.16.3.1]
      K22552 mmcO; multicopper oxidase [EC:1.16.3.1]
    1.16.3.2 bacterial non-heme ferritin
      K02217 ftnA, ftn; ferritin [EC:1.16.3.2]
    1.16.3.3 manganese oxidase
      K06324 cotA; spore coat protein A, manganese oxidase [EC:1.16.3.3]
      K22348 moxA; manganese oxidase [EC:1.16.3.3]
      K22349 mnxG; manganese oxidase [EC:1.16.3.3]
      K22350 mcoA; manganese oxidase [EC:1.16.3.3]
    1.16.3.4 cuproxidase
      K14588 cueO; cuproxidase [EC:1.16.3.4]
  1.16.9 With a copper protein as acceptor
    1.16.9.1 iron:rusticyanin reductase
      K20150 cyc2; iron:rusticyanin reductase [EC:1.16.9.1]
  1.16.99 With unknown physiological acceptors
    1.16.99.1 [Co(II) methylated amine-specific corrinoid protein] reductase
      K16183 ramA; [Co(II) methylated amine-specific corrinoid protein] reductase [EC:1.16.99.1]
1.17 Acting on CH or CH2 groups
  1.17.1 With NAD+ or NADP+ as acceptor
    1.17.1.1 CDP-4-dehydro-6-deoxyglucose reductase
      K00523 ascD, ddhD, rfbI; CDP-4-dehydro-6-deoxyglucose reductase, E3 [EC:1.17.1.1]
      K12452 ascC, ddhC, rfbH; CDP-4-dehydro-6-deoxyglucose reductase, E1 [EC:1.17.1.1]
    1.17.1.3 leucoanthocyanidin reductase
      K13081 LAR; leucoanthocyanidin reductase [EC:1.17.1.3]
    1.17.1.4 xanthine dehydrogenase
      K00087 ygeS, xdhA; xanthine dehydrogenase molybdenum-binding subunit [EC:1.17.1.4]
      K00106 XDH; xanthine dehydrogenase/oxidase [EC:1.17.1.4 1.17.3.2]
      K11177 yagR; xanthine dehydrogenase YagR molybdenum-binding subunit [EC:1.17.1.4]
      K11178 yagS; xanthine dehydrogenase YagS FAD-binding subunit [EC:1.17.1.4]
      K13479 ygeT, xdhB; xanthine dehydrogenase FAD-binding subunit [EC:1.17.1.4]
      K13481 xdhA; xanthine dehydrogenase small subunit [EC:1.17.1.4]
      K13482 xdhB; xanthine dehydrogenase large subunit [EC:1.17.1.4]
    1.17.1.5 nicotinate dehydrogenase
      K20445 ndhF; nicotinate dehydrogenase FAD-subunit [EC:1.17.1.5]
      K20446 ndhS; nicotinate dehydrogenase small FeS subunit [EC:1.17.1.5]
      K20447 ndhL; nicotinate dehydrogenase large molybdopterin subunit [EC:1.17.1.5]
      K20448 ndhM; nicotinate dehydrogenase medium molybdopterin subunit [EC:1.17.1.5]
    1.17.1.8 4-hydroxy-tetrahydrodipicolinate reductase
      K00215 dapB; 4-hydroxy-tetrahydrodipicolinate reductase [EC:1.17.1.8]
    1.17.1.9 formate dehydrogenase
      K00122 FDH; formate dehydrogenase [EC:1.17.1.9]
      K00123 fdoG, fdhF, fdwA; formate dehydrogenase major subunit [EC:1.17.1.9]
      K00126 fdsD; formate dehydrogenase subunit delta [EC:1.17.1.9]
      K22515 fdwB; formate dehydrogenase beta subunit [EC:1.17.1.9]
    1.17.1.10 formate dehydrogenase (NADP+)
      K05299 fdhA; formate dehydrogenase (NADP+) alpha subunit [EC:1.17.1.10]
      K15022 fdhB; formate dehydrogenase (NADP+) beta subunit [EC:1.17.1.10]
    1.17.1.11 formate dehydrogenase (NAD+, ferredoxin)
      K22338 hylA; formate dehydrogenase (NAD+, ferredoxin) subunit A [EC:1.17.1.11]
      K22339 hylB; formate dehydrogenase (NAD+, ferredoxin) subunit B [EC:1.17.1.11]
      K22340 hylC; formate dehydrogenase (NAD+, ferredoxin) subunit C [EC:1.17.1.11]
      K22341 fdhF2; formate dehydrogenase (NAD+, ferredoxin) subunit [EC:1.17.1.11]
  1.17.2 With a cytochrome as acceptor
    1.17.2.1 nicotinate dehydrogenase (cytochrome)
      K18029 nicA; nicotinate dehydrogenase subunit A [EC:1.17.2.1]
      K18030 nicB; nicotinate dehydrogenase subunit B [EC:1.17.2.1]
    1.17.2.2 lupanine 17-hydroxylase (cytochrome c)
      K21676 luh; lupanine 17-hydroxylase (cytochrome c) [EC:1.17.2.2]
    1.17.2.3 formate dehydrogenase (cytochrome-c-553)
  1.17.3 With oxygen as acceptor
    1.17.3.1 pteridine oxidase
    1.17.3.2 xanthine oxidase
      K00106 XDH; xanthine dehydrogenase/oxidase [EC:1.17.1.4 1.17.3.2]
    1.17.3.3 6-hydroxynicotinate dehydrogenase
    1.17.3.4 juglone 3-hydroxylase
    1.17.3.5 4-oxocyclohexanecarboxylate 2-dehydrogenase
      K27500 chcC1; 4-oxocyclohexanecarboxylate 2-dehydrogenase [EC:1.17.3.5]
  1.17.4 With a disulfide as acceptor
    1.17.4.1 ribonucleoside-diphosphate reductase
      K00525 E1.17.4.1A, nrdA, nrdE; ribonucleoside-diphosphate reductase alpha chain [EC:1.17.4.1]
      K00526 E1.17.4.1B, nrdB, nrdF; ribonucleoside-diphosphate reductase beta chain [EC:1.17.4.1]
      K10807 RRM1; ribonucleoside-diphosphate reductase subunit M1 [EC:1.17.4.1]
      K10808 RRM2; ribonucleoside-diphosphate reductase subunit M2 [EC:1.17.4.1]
      K12970 M45; Murid betaherpesvirus 1 ribonucleoside-diphosphate reductase [EC:1.17.4.1]
      K19448 UL39; Simplexvirus ribonucleoside-diphosphate reductase large subunit [EC:1.17.4.1]
      K26039 nrdA; Straboviridae ribonucleoside-diphosphate reductase subunit alpha [EC:1.17.4.1]
    1.17.4.2 ribonucleoside-triphosphate reductase (thioredoxin)
      K00524 nrdJ; ribonucleotide reductase, class II [EC:1.17.4.2]
      K00527 rtpR; ribonucleoside-triphosphate reductase (thioredoxin) [EC:1.17.4.2]
    1.17.4.4 vitamin-K-epoxide reductase (warfarin-sensitive)
      K05357 VKORC1; vitamin-K-epoxide reductase (warfarin-sensitive) [EC:1.17.4.4]
    1.17.4.5 vitamin-K-epoxide reductase (warfarin-insensitive)
  1.17.5 With a quinone or similar compound as acceptor
    1.17.5.1 phenylacetyl-CoA dehydrogenase
      K18361 padB; phenylacetyl-CoA:acceptor oxidoreductase [EC:1.17.5.1 3.1.2.25]
    1.17.5.2 caffeine dehydrogenase
      K21673 cdhA; caffeine dehydrogenase subunit alpha [EC:1.17.5.2]
      K21674 cdhB; caffeine dehydrogenase subunit beta [EC:1.17.5.2]
      K21675 cdhC; caffeine dehydrogenase subunit gamma [EC:1.17.5.2]
    1.17.5.3 formate dehydrogenase-N
      K08348 fdnG; formate dehydrogenase-N, alpha subunit [EC:1.17.5.3]
  1.17.7 With an iron-sulfur protein as acceptor
    1.17.7.1 (E)-4-hydroxy-3-methylbut-2-enyl-diphosphate synthase (ferredoxin)
      K03526 gcpE, ispG; (E)-4-hydroxy-3-methylbut-2-enyl-diphosphate synthase [EC:1.17.7.1 1.17.7.3]
    1.17.7.2 7-hydroxymethyl chlorophyll a reductase
      K18010 HCAR; 7-hydroxymethyl chlorophyll a reductase [EC:1.17.7.2]
    1.17.7.3 (E)-4-hydroxy-3-methylbut-2-enyl-diphosphate synthase (flavodoxin)
      K03526 gcpE, ispG; (E)-4-hydroxy-3-methylbut-2-enyl-diphosphate synthase [EC:1.17.7.1 1.17.7.3]
    1.17.7.4 4-hydroxy-3-methylbut-2-en-1-yl diphosphate reductase
      K03527 ispH, lytB; 4-hydroxy-3-methylbut-2-en-1-yl diphosphate reductase [EC:1.17.7.4]
  1.17.8 With a flavin as acceptor
    1.17.8.1 hydroxysqualene dehydroxylase
      K21677 hpnE; hydroxysqualene dehydroxylase [EC:1.17.8.1]
  1.17.9 With a copper protein as acceptor
    1.17.9.1 4-methylphenol dehydrogenase (hydroxylating)
      K05797 pchF; 4-cresol dehydrogenase (hydroxylating) flavoprotein subunit [EC:1.17.9.1]
    1.17.9.2 (+)-pinoresinol hydroxylase
      K24452 pinA; (+)-pinoresinol hydroxylase [EC:1.17.9.2]
      K24453 pinB; (+)-pinoresinol hydroxylase [EC:1.17.9.2]
  1.17.98 With other, known, physiological acceptors
    1.17.98.2 bacteriochlorophyllide c C-71-hydroxylase
      K21312 bciD; bacteriochlorophyllide c C-7(1)-hydroxylase [EC:1.17.98.2]
    1.17.98.3 formate dehydrogenase (coenzyme F420)
      K00125 fdhB; formate dehydrogenase (coenzyme F420) beta subunit [EC:1.17.98.3 1.8.98.6]
      K22516 fdhA; formate dehydrogenase (coenzyme F420) alpha subunit [EC:1.17.98.3 1.8.98.6]
    1.17.98.4 formate dehydrogenase (hydrogenase)
      K22015 fdhF; formate dehydrogenase (hydrogenase) / hydrogen-dependent carbon dioxide reductase [EC:1.17.98.4 1.17.98.5]
    1.17.98.5 hydrogen-dependent carbon dioxide reductase
      K22015 fdhF; formate dehydrogenase (hydrogenase) / hydrogen-dependent carbon dioxide reductase [EC:1.17.98.4 1.17.98.5]
  1.17.99 With unknown physiological acceptors
    1.17.99.2 ethylbenzene hydroxylase
      K10700 ebdA; ethylbenzene hydroxylase subunit alpha [EC:1.17.99.2]
    1.17.99.3 3alpha,7alpha,12alpha-trihydroxy-5beta-cholestanoyl-CoA 24-hydroxylase
      K10214 ACOX2; 3alpha,7alpha,12alpha-trihydroxy-5beta-cholestanoyl-CoA 24-hydroxylase [EC:1.17.99.3]
    1.17.99.4 uracil/thymine dehydrogenase
    1.17.99.6 epoxyqueuosine reductase
      K09765 queH; epoxyqueuosine reductase [EC:1.17.99.6]
      K18979 queG; epoxyqueuosine reductase [EC:1.17.99.6]
    1.17.99.8 limonene dehydrogenase
      K24122 ctmAB; limonene dehydrogenase [EC:1.17.99.8]
    1.17.99.9 heme a synthase
      K02259 COX15, ctaA; heme a synthase [EC:1.17.99.9]
    1.17.99.10 steroid C-25 hydroxylase
      K24713 s25dA; steroid C-25 hydroxylase alpha subunit [EC:1.17.99.10]
      K24714 s25dB; steroid C-25 hydroxylase beta subunit [EC:1.17.99.10]
    1.17.99.11 3-oxo-Delta1-steroid hydratase/dehydrogenase
      K24716 atcA; 3-oxo-Delta1-steroid hydratase/dehydrogenase large subunit [EC:1.17.99.11]
      K24717 atcB; 3-oxo-Delta1-steroid hydratase/dehydrogenase medium subunit [EC:1.17.99.11]
      K24718 atcC; 3-oxo-Delta1-steroid hydratase/dehydrogenase small subunit [EC:1.17.99.11]
1.18 Acting on iron-sulfur proteins as donors
  1.18.1 With NAD+ or NADP+ as acceptor
    1.18.1.1 rubredoxin---NAD+ reductase
      K05297 rubB, alkT; rubredoxin---NAD+ reductase [EC:1.18.1.1]
      K21738 alkT; rubredoxin---NAD+ reductase [EC:1.18.1.1]
      K22567 nroR; rubredoxin---NAD+ reductase [EC:1.18.1.1]
    1.18.1.2 ferredoxin---NADP+ reductase
      K00528 fpr; ferredoxin/flavodoxin---NADP+ reductase [EC:1.18.1.2 1.19.1.1]
      K02641 petH; ferredoxin--NADP+ reductase [EC:1.18.1.2]
      K21567 fnr; ferredoxin/flavodoxin---NADP+ reductase [EC:1.18.1.2 1.19.1.1]
    1.18.1.3 ferredoxin---NAD+ reductase
      K00529 hcaD; 3-phenylpropionate/trans-cinnamate dioxygenase ferredoxin reductase component [EC:1.18.1.3]
      K15758 xylA; toluene methyl-monooxygenase electron transfer component [EC:1.18.1.3]
      K15765 tmoF, tbuC, touF; toluene monooxygenase electron transfer component [EC:1.18.1.3]
      K18088 bphAd, bphA4, bphG; biphenyl 2,3-dioxygenase ferredoxin reductase component [EC:1.18.1.3]
      K18090 todA, tcbAd; benzene/toluene/chlorobenzene dioxygenase ferredoxin reductase component [EC:1.18.1.3 1.18.1.-]
      K18227 cmtAa; p-cumate 2,3-dioxygenase ferredoxin reductase component [EC:1.18.1.3]
      K18254 phtAd; phthalate 3,4-dioxygenase ferredoxin reductase component [EC:1.18.1.3]
      K18293 cymAb; p-cymene methyl-monooxygenase electron transfer component [EC:1.18.1.3]
      K20809 cbdC; 2-halobenzoate 1,2-dioxygenase electron transfer component [EC:1.18.1.3]
      K22362 amoF; alkene monooxygenase ferredoxin reductase component [EC:1.18.1.3]
    1.18.1.4 rubredoxin---NAD(P)+ reductase
      K00530 nroR; rubredoxin---NAD(P)+ reductase [EC:1.18.1.4]
    1.18.1.5 putidaredoxin---NAD+ reductase
      K21570 camA; putidaredoxin---NAD+ reductase [EC:1.18.1.5]
    1.18.1.6 adrenodoxin-NADP+ reductase
      K18914 FDXR; adrenodoxin-NADP+ reductase [EC:1.18.1.6]
    1.18.1.7 ferredoxin---NAD(P)+ reductase (naphthalene dioxygenase ferredoxin-specific)
      K14581 nahAa, nagAa, ndoR, nbzAa, dntAa; naphthalene 1,2-dioxygenase ferredoxin reductase component [EC:1.18.1.7]
  1.18.6 With dinitrogen as acceptor
    1.18.6.1 nitrogenase
      K00531 anfG; nitrogenase delta subunit [EC:1.18.6.1]
      K02586 nifD; nitrogenase molybdenum-iron protein alpha chain [EC:1.18.6.1]
      K02591 nifK; nitrogenase molybdenum-iron protein beta chain [EC:1.18.6.1]
    1.18.6.2 vanadium-dependent nitrogenase
      K22896 vnfD; vanadium-dependent nitrogenase alpha chain [EC:1.18.6.2]
      K22897 vnfK; vanadium-dependent nitrogenase beta chain [EC:1.18.6.2]
      K22898 vnfG; vanadium nitrogenase delta subunit [EC:1.18.6.2]
1.19 Acting on reduced flavodoxin as donor
  1.19.1 With NAD+ or NADP+ as acceptor
    1.19.1.1 flavodoxin---NADP+ reductase
      K00528 fpr; ferredoxin/flavodoxin---NADP+ reductase [EC:1.18.1.2 1.19.1.1]
      K21567 fnr; ferredoxin/flavodoxin---NADP+ reductase [EC:1.18.1.2 1.19.1.1]
  1.19.6 With dinitrogen as acceptor
    1.19.6.1 nitrogenase (flavodoxin)
1.20 Acting on phosphorus or arsenic in donors
  1.20.1 With NAD+ or NADP+ as acceptor
    1.20.1.1 phosphite dehydrogenase
      K18916 ptxD; phosphonate dehydrogenase [EC:1.20.1.1]
    1.20.1.2 AMP-dependent phosphite dehydrogenase
      K28719 apdA; AMP-dependent phosphite dehydrogenase [EC:1.20.1.2]
  1.20.2 With a cytochrome as acceptor
    1.20.2.1 arsenate reductase (cytochrome c)
      K08355 aoxA; arsenite oxidase small subunit [EC:1.20.2.1 1.20.9.1]
      K08356 aoxB; arsenite oxidase large subunit [EC:1.20.2.1 1.20.9.1]
  1.20.4 With disulfide as acceptor
    1.20.4.1 arsenate reductase (glutathione/glutaredoxin)
      K00537 arsC; arsenate reductase (glutaredoxin) [EC:1.20.4.1]
      K18065 CDC25; Cdc25 family phosphatase [EC:3.1.3.48 1.20.4.1]
      K22547 HAC1; arsenate reductase [EC:1.20.4.1]
    1.20.4.2 methylarsonate reductase
    1.20.4.3 mycoredoxin
      K18917 mrx1; mycoredoxin [EC:1.20.4.3]
    1.20.4.4 arsenate reductase (thioredoxin)
      K03741 arsC; arsenate reductase (thioredoxin) [EC:1.20.4.4]
      K23988 arsR-arsC; ArsR family transcriptional regulator, arsenate/arsenite/antimonite-responsive transcriptional repressor / arsenate reductase (thioredoxin) [EC:1.20.4.4]
  1.20.9 With a copper protein as acceptor
    1.20.9.1 arsenate reductase (azurin)
      K08355 aoxA; arsenite oxidase small subunit [EC:1.20.2.1 1.20.9.1]
      K08356 aoxB; arsenite oxidase large subunit [EC:1.20.2.1 1.20.9.1]
  1.20.99 With unknown physiological acceptors
    1.20.99.1 arsenate reductase (donor)
      K28466 arrA; arsenate reductase (donor) subunit ArrA [EC:1.20.99.1]
1.21 Catalysing the reaction X-H + Y-H = X-Y
  1.21.1 With NAD+ or NADP+ as acceptor
    1.21.1.1 iodotyrosine deiodinase
      K17231 IYD, DEHAL1; iodotyrosine deiodinase [EC:1.21.1.1]
    1.21.1.2 2,4-dichlorobenzoyl-CoA reductase
  1.21.3 With oxygen as acceptor
    1.21.3.1 isopenicillin-N synthase
      K04126 PCBC; isopenicillin-N synthase [EC:1.21.3.1]
    1.21.3.2 columbamine oxidase
    1.21.3.3 reticuline oxidase
      K00307 BBE1; reticuline oxidase [EC:1.21.3.3]
    1.21.3.4 sulochrin oxidase [(+)-bisdechlorogeodin-forming]
    1.21.3.5 sulochrin oxidase [(-)-bisdechlorogeodin-forming]
    1.21.3.6 aureusidin synthase
      K13079 AS1; aureusidin synthase [EC:1.21.3.6]
    1.21.3.7 tetrahydrocannabinolic acid synthase
      K20501 THCAS; tetrahydrocannabinolic acid synthase [EC:1.21.3.7]
    1.21.3.8 cannabidiolic acid synthase
      K20502 CBDAS; cannabidiolic acid synthase [EC:1.21.3.8]
    1.21.3.10 hercynylcysteine S-oxide synthase
      K20246 EGT1; L-histidine Nalpha-methyltransferase / hercynylcysteine S-oxide synthase [EC:2.1.1.44 1.21.3.10]
    1.21.3.11 precondylocarpine acetate synthase
      K27792 PAS; precondylocarpine acetate synthase [EC:1.21.3.11]
  1.21.4 With a disulfide as acceptor
    1.21.4.1 D-proline reductase
      K10793 prdA; D-proline reductase (dithiol) PrdA [EC:1.21.4.1]
      K10794 prdB; D-proline reductase (dithiol) PrdB [EC:1.21.4.1]
    1.21.4.2 glycine reductase
      K10670 grdA; glycine/sarcosine/betaine reductase complex component A [EC:1.21.4.2 1.21.4.3 1.21.4.4]
      K10671 grdE; glycine reductase complex component B subunit alpha and beta [EC:1.21.4.2]
      K10672 grdB; glycine reductase complex component B subunit gamma [EC:1.21.4.2]
      K21576 grdD; glycine/sarcosine/betaine reductase complex component C subunit alpha [EC:1.21.4.2 1.21.4.3 1.21.4.4]
      K21577 grdC; glycine/sarcosine/betaine reductase complex component C subunit beta [EC:1.21.4.2 1.21.4.3 1.21.4.4]
    1.21.4.3 sarcosine reductase
      K10670 grdA; glycine/sarcosine/betaine reductase complex component A [EC:1.21.4.2 1.21.4.3 1.21.4.4]
      K21576 grdD; glycine/sarcosine/betaine reductase complex component C subunit alpha [EC:1.21.4.2 1.21.4.3 1.21.4.4]
      K21577 grdC; glycine/sarcosine/betaine reductase complex component C subunit beta [EC:1.21.4.2 1.21.4.3 1.21.4.4]
      K21583 grdG; sarcosine reductase complex component B subunit alpha [EC:1.21.4.3]
      K21584 grdF; sarcosine reductase complex component B subunit beta [EC:1.21.4.3]
    1.21.4.4 betaine reductase
      K10670 grdA; glycine/sarcosine/betaine reductase complex component A [EC:1.21.4.2 1.21.4.3 1.21.4.4]
      K21576 grdD; glycine/sarcosine/betaine reductase complex component C subunit alpha [EC:1.21.4.2 1.21.4.3 1.21.4.4]
      K21577 grdC; glycine/sarcosine/betaine reductase complex component C subunit beta [EC:1.21.4.2 1.21.4.3 1.21.4.4]
      K21578 grdI; betaine reductase complex component B subunit alpha [EC:1.21.4.4]
      K21579 grdH; betaine reductase complex component B subunit beta [EC:1.21.4.4]
    1.21.4.5 tetrachlorohydroquinone reductive dehalogenase
      K15241 pcpC; tetrachlorohydroquinone reductive dehalogenase [EC:1.21.4.5]
  1.21.98 With other, known, physiological acceptors
    1.21.98.1 cyclic dehypoxanthinyl futalosine synthase
      K11784 mqnC; cyclic dehypoxanthinyl futalosine synthase [EC:1.21.98.1]
    1.21.98.2 dichlorochromopyrrolate synthase
      K19885 rebD; dichlorochromopyrrolate synthase / catalase [EC:1.21.98.2 1.11.1.6]
    1.21.98.3 anaerobic magnesium-protoporphyrin IX monomethyl ester cyclase
      K04034 bchE; anaerobic magnesium-protoporphyrin IX monomethyl ester cyclase [EC:1.21.98.3]
    1.21.98.4 PqqA peptide cyclase
      K06139 pqqE; PqqA peptide cyclase [EC:1.21.98.4]
    1.21.98.5 tetraether lipid synthase
      K06937 E1.21.98.5; tetraether lipid synthase [EC:1.21.98.5]
  1.21.99 With unknown physiological acceptors
    1.21.99.1 beta-cyclopiazonate dehydrogenase
      K15393 CPAO; beta-cyclopiazonate dehydrogenase [EC:1.21.99.1]
    1.21.99.3 thyroxine 5-deiodinase
      K07754 DIO3; thyroxine 5-deiodinase [EC:1.21.99.3]
    1.21.99.4 thyroxine 5'-deiodinase
      K01562 DIO1; type I thyroxine 5'-deiodinase [EC:1.21.99.4]
      K17904 DIO2; type II thyroxine 5'-deiodinase [EC:1.21.99.4]
    1.21.99.5 tetrachloroethene reductive dehalogenase
      K21647 pceA; tetrachloroethene reductive dehalogenase [EC:1.21.99.5]
1.23 Reducing C-O-C group as acceptor
  1.23.1 With NADH or NADPH as donor
    1.23.1.1 (+)-pinoresinol reductase
      K21568 PLR; pinoresinol/lariciresinol reductase [EC:1.23.1.1 1.23.1.2 1.23.1.3 1.23.1.4]
    1.23.1.2 (+)-lariciresinol reductase
      K21568 PLR; pinoresinol/lariciresinol reductase [EC:1.23.1.1 1.23.1.2 1.23.1.3 1.23.1.4]
    1.23.1.3 (-)-pinoresinol reductase
      K21568 PLR; pinoresinol/lariciresinol reductase [EC:1.23.1.1 1.23.1.2 1.23.1.3 1.23.1.4]
    1.23.1.4 (-)-lariciresinol reductase
      K21568 PLR; pinoresinol/lariciresinol reductase [EC:1.23.1.1 1.23.1.2 1.23.1.3 1.23.1.4]
  1.23.5 With a quinone or similar compound as acceptor
    1.23.5.1 violaxanthin de-epoxidase
      K09839 VDE, NPQ1; violaxanthin de-epoxidase [EC:1.23.5.1]
1.97 Other oxidoreductases
  1.97.1 Sole sub-subclass for oxidoreductases that do not belong in the other subclasses
    1.97.1.1 chlorate reductase
      K17050 serA, clrA; selenate/chlorate reductase subunit alpha [EC:1.97.1.9 1.97.1.1]
      K17051 serB, clrB; selenate/chlorate reductase subunit beta [EC:1.97.1.9 1.97.1.1]
      K17052 serC, clrC; selenate/chlorate reductase subunit gamma [EC:1.97.1.9 1.97.1.1]
    1.97.1.4 [formate-C-acetyltransferase]-activating enzyme
      K04068 nrdG; anaerobic ribonucleoside-triphosphate reductase activating protein [EC:1.97.1.4]
      K04069 pflA, pflC, pflE; pyruvate formate lyase activating enzyme [EC:1.97.1.4]
      K04070 pflX; putative pyruvate formate lyase activating enzyme [EC:1.97.1.4]
    1.97.1.9 selenate reductase (cytochrome c)
      K07309 ynfE; Tat-targeted selenate reductase subunit YnfE [EC:1.97.1.9]
      K07310 ynfF; Tat-targeted selenate reductase subunit YnfF [EC:1.97.1.9]
      K12527 ygfK; putative selenate reductase [EC:1.97.1.9]
      K17050 serA, clrA; selenate/chlorate reductase subunit alpha [EC:1.97.1.9 1.97.1.1]
      K17051 serB, clrB; selenate/chlorate reductase subunit beta [EC:1.97.1.9 1.97.1.1]
      K17052 serC, clrC; selenate/chlorate reductase subunit gamma [EC:1.97.1.9 1.97.1.1]
    1.97.1.12 photosystem I
      K02689 psaA; photosystem I P700 chlorophyll a apoprotein A1 [EC:1.97.1.12]
      K02690 psaB; photosystem I P700 chlorophyll a apoprotein A2 [EC:1.97.1.12]
      K02691 psaC; photosystem I iron-sulfur center [EC:1.97.1.12]
    1.97.1.13 aliphatic sulfonate oxidoreductase
      K27878 wor5; aliphatic sulfonate oxidoreductase catalytic subunit [EC:1.97.1.13]
    1.97.1.14 selenate reductase (quinol)
      K27874 srdA; selenate reductase (quinol) subunit A [EC:1.97.1.14]
      K27875 srdB; selenate reductase (quinol) subunit B [EC:1.97.1.14]
      K27876 srdC; selenate reductase (quinol) subunit C [EC:1.97.1.14]
    1.97.1.15 2-(all-trans-polyprenyl)phenol 6-hydroxylase (prephenate)
      K24844 ubiU; 2-(all-trans-polyprenyl)phenol 6-hydroxylase (prephenate) UbiU [EC:1.97.1.15]
      K24845 ubiV; 2-(all-trans-polyprenyl)phenol 6-hydroxylase (prephenate) UbiV [EC:1.97.1.15]

[2. Transferases]
2.1 Transferring one-carbon groups
